N-terminal L-aspartyl-[protein] (cpd42309) in ModelSEED biochemistry

Formed in:
- H2O + H+ + N-terminal L-asparaginyl-[protein] <=> NH3 + N-terminal L-aspartyl-[protein] (rxn53002)
Consumed in:
- L-Leucyl-tRNA + N-terminal L-aspartyl-[protein] <=> H+ + tRNA(Leu) + N-terminal-L-leucyl-L-aspartyl-Protein (rxn52954)